Regulation of osteogenic differentiation of MC3T3-E1 cells by substrate rigidity
ECM Compliance Regulates Osteogenesis by Influencing MAPK Signaling Downstream of RhoA and ROCK. Chirag B. Khatiwala, et al. J Bone Miner Res. 2009 May;24(5):886-898. PMC2672206, F7

Model for regulation of osteogenic differentiation of MC3T3-E1 cells by substrate rigidity. In this model, changes in substrate compliance are transduced by integrins (such as α2β1, which binds to type I collagen) that cluster in plane of the plasma membrane, in turn stimulating downstream protein tyrosine kinases such as FAK to catalyze the activations of RhoA. On stiffer matrices, FAK activation is enhanced, leading to higher RhoA activity, thereby promoting increased cellular contractility through ROCK. Cross-talk between RhoA-ROCK and the ERK-MAPK pathway stimulates phosphorylation of ERK 1/2 (p44/42 MAPK) through MEK (MAPK kinase), which regulates the activity of the osteogenic transcription factor RUNX2 to control the expression of osteogenic genes (e.g., OCN and BSP) and ultimately drive differentiation toward a mature osteoblastic phenotype. On softer matrices in the presence of identical soluble cues, however, the diminished activity of FAK, RhoA, and ERK1/2 reduces the levels of RUNX2, inhibiting or at least delaying the subsequent steps of osteogenesis.

Automatic matches of the figure's words to Mus musculus gene names (unchecked): alp, Bsp, Runx2, C3, Rhoa, ras
